Type: protein
Organism: Homo sapiens

Curated causal relations that act on it:
1. DAB2IP (Disabled homolog 2-interacting protein) up-regulates the activity of [this protein] by binding.
  Evidence (PMID 27858941; Homo sapiens): DAB2IP suppresses transcription of stem cell factor receptor CD117, by interacting with GATA-1 on a silencer element on its gene
2. FLI1 (Friend leukemia integration 1 transcription factor) up-regulates the activity of [this protein] by binding.
  Evidence (PMID 12556498; Mus musculus, NIH-3T3 cell): On the other hand, our data demonstrate that FLI-1 also interacts with GATA-1. However, FLI-1 does not repress but enhances GATA-1 activity.
3. AKT (protein family: AKT1, AKT2, AKT3) up-regulates [this protein] by phosphorylation at Ser310 (QTRNRKAsGKGKKKR).
  Evidence (PMID 16107690; Homo sapiens): We found that akt directly phosphorylates the transcription factor gata-1 at serine 310 and that this site-specific phosphorylation is required for the transcriptional activation of the timp-1 promoter.
4. AKT1 (RAC-alpha serine/threonine-protein kinase) up-regulates [this protein] by phosphorylation at Ser310 (QTRNRKAsGKGKKKR).
  Evidence (PMID 16107690; Homo sapiens): We found that akt directly phosphorylates the transcription factor gata-1 at serine 310 and that this site-specific phosphorylation is required for the transcriptional activation of the timp-1 promoter.
5. PAK5 (Serine/threonine-protein kinase PAK 5) up-regulates the activity of [this protein] by phosphorylation at Ser161 (SSLPVPNsAYGGPDF), Ser187 (LNSAAYSsPKLRGTL).
  Evidence (PMID 25726523; Homo sapiens): These observations suggest that EMT induced by [this protein] is dependent on the phosphorylation of [this protein] by PAK5 at both Ser161 and Ser 187 sites.
  Evidence (PMID 25726523; Homo sapiens, breast cancer cell): [this protein] is a new substrate of p21-activated kinase 5 (PAK5), which is phosphorylated on serine 161 and 187 (S161 and S187). [this protein] recruits HDAC3/4 to E-cadherin promoter, which is reduced by [this protein] S161A S187A mutant. These data indicate that phosphorylated [this protein] recruits more HDAC3/4 to promote transcriptional repression of E-cadherin, leading to the EMT of breast cancer cells.
  Evidence (PMID 25726523; Homo sapiens): In addition, we defined [this protein] Ser161, Ser187 were the main phosphorylation sites by PAK5.
6. PAK6 (Serine/threonine-protein kinase PAK 6) up-regulates the activity of [this protein] by phosphorylation at Ser187 (LNSAAYSsPKLRGTL), Ser161 (SSLPVPNsAYGGPDF).
  Evidence (PMID 25726523; Homo sapiens): In addition, PAK5 knockdown also markedly reduced the association of [this protein] with HDAC3/4. PAK5 phosphorylates the transcription factor [this protein] mainly at Ser161 and Ser 187, phosphorylated [this protein] recruits more HDAC3/4 to the promoter of E-cadherin and consequently suppresses the transcription of E-cadherin gene and promotes the EMT of breast cancer cells.
7. [this protein] ([this protein]) increases the expression of [this protein] by transcriptional regulation (indirect).
  Evidence (PMID 12432220; Homo sapiens): Furthermore, GATA-1 has been shown to auto-regulate its own gene expression.
8. GATA2 (Endothelial transcription factor GATA-2) increases the expression of [this protein] by transcriptional regulation (indirect).
  Evidence (PMID 21853041; Homo sapiens): GATA-2 induces the expression of GATA-1, which first activates its cofactor FOG-1, and then downregulates GATA-2 cooperatively with FOG-1.
  Evidence (PMID 12432220; Homo sapiens): Closer examination revealed a cross-regulatory mechanism by which GATA-1 can control the expression of GATA-2 and vice versa, possibly via essential GATA binding sites in their cis-acting elements.In this model, GATA-2 activates GATA-1 gene expression, while GATA-1 represses GATA-2 gene expression.
9. MECOM (Histone-lysine N-methyltransferase MECOM) increases the expression of [this protein] by transcriptional regulation.
  Evidence (PMID 15889140; Mus musculus, embryonic cell line): We finally observed that the forced expression of Evi1 induced GATA-2 expression in a hematopoietic cell line, EML C1, along with GATA-1, Ang-1, Ang-2 and Tie2
10. SPI1 (Transcription factor PU.1) down-regulates the activity of [this protein] by binding.
  Evidence (PMID 10364157; Mus musculus): We find that PU.1 interacts directly with GATA-1, a zinc finger transcription factor required for erythroid differentiation. Interaction between PU.1 and GATA-1 requires intact DNA-binding domains in both proteins. PU.1 represses GATA-1-mediated transcriptional activation.

Regulated entity: GATA1
Identifier: P15976
Protein name: Erythroid transcription factor